References for The Flavanoid Permeability (FP) Family (TC 2.B.122)

Liu, X., S. Ma, Y. Zhang, Y. Fu, and S. Cai. (2023). Transmembrane behaviors and quantitative structure-activity relationship of dietary flavonoids in the presence of intestinal digestive products from different carbohydrate sources based on and analysis. Food Chem X 20: 100994.